EPB41: innate immunity interactions
Curated in InnateDB. Organism: Homo sapiens.

EPB41 interacts with EIF3G (physical association). affinity chromatography technology, PMID 10887144; anti bait coimmunoprecipitation, T cell, acute lymphoblastic leukemia cell line, PMID 10887144
EPB41 physically interacts with EPB41 (physical interaction). pull down, PMID 16881872
IQGAP1 interacts with EPB41 (physical association). anti bait coimmunoprecipitation, endothelial cell, endothelial cell line, PMID 21750196; pull down, endothelial cell, endothelial cell line, PMID 21750196